Reaction: S-adenosyl-L-homocysteine (MNXM1102167) + methyl (-)-jasmonate (MNXM3660) = S-adenosyl-L-methionine (MNXM1363767) + jasmonate (MNXM733252)
Mass and charge balanced.
Compounds:
- S-adenosyl-L-homocysteine (MNXM1102167; chebi:57856), C14H20N6O5S, charge 0, SMILES NC1=NC=NC2=C1N=CN2[C@@H]1O[C@H](CSCC[C@H]([NH3+])C(=O)[O-])[C@@H](O)[C@H]1O
- methyl (-)-jasmonate (MNXM3660; chebi:15929), C13H20O3, charge 0, SMILES CC/C=C\C[C@H]1C(=O)CC[C@@H]1CC(=O)OC
- S-adenosyl-L-methionine (MNXM1363767; chebi:59789), C15H23N6O5S, charge 1, SMILES C[S+](CC[C@H]([NH3+])C(=O)[O-])C[C@H]1O[C@@H](N2C=NC3=C2N=CN=C3N)[C@H](O)[C@@H]1O
- jasmonate (MNXM733252; chebi:58431), C12H17O3, charge -1, SMILES CC/C=C\C[C@H]1C(=O)CC[C@@H]1CC(=O)[O-]

The same reaction in each source database:
- KEGG: S-Adenosyl-L-methionine + (-)-Jasmonic acid <=> S-Adenosyl-L-homocysteine + Methyl jasmonate
- MetaCyc: S-adenosyl-L-methionine + (-)-jasmonate => S-adenosyl-L-homocysteine + (-)-methyl jasmonate
- Rhea: jasmonate + S-adenosyl-L-methionine = methyl (-)-jasmonate + S-adenosyl-L-homocysteine
- ModelSEED: S-Adenosyl-L-methionine + Jasmonate = S-Adenosyl-homocysteine + Methyl jasmonate

Names: S-adenosyl-L-methionine:jasmonate O-methyltransferase; R05759; jasmonate O-methyltransferase; jasmonic acid carboxyl methyltransferase
EC numbers: 2.1.1.141 (jasmonate O-methyltransferase)
Source identifiers: KEGG R05759, MetaCyc RXN-10768, Rhea 13349, ModelSEED rxn04012
MetaNetX MNXR195879
